Organism: Homo sapiens

Receptors in cell-cell communication lists:
GPR35 (G protein-coupled receptor 35): listed by MEBOCOST; metabolite receptor; PMID 22523636
SLC16A10 (Monocarboxylate transporter 10): listed by MEBOCOST; metabolite transporter
SLC7A5 (Large neutral amino acids transporter small subunit 1): listed by MEBOCOST; metabolite transporter; PMID 32377929

Ligand: L-Tyrosine